# The Treponema Porin Major Surface Protein (TP-MSP) Family (TC 1.B.38)

Transporter Classification Database family. Class 1: Channels/Pores; subclass 1.B: β-Barrel Porins. 22 transport systems.

1.B.38.1.1  Large non-selective MSP porin of 574 aas, with short lived large ion conduction (Mathers et al. 1996). Contains MOSP_N and MOSP_C domains which exists as periplasmic hydrophilic monomers and trimeric porins, respectively. MOSP_C, destined for the OM, follows the canonical BAM pathway, but formation of a stable periplasmic conformer of MOSP_N involves an export-related, folding pathway not present in E. coli (Puthenveetil et al. 2017).
Example: Msp of Treponema denticola [Spirochetes (Treponema species)]
Substrates: ion
Protein: P74914 - Msp - Treponema denticola - 1 TMS - Membrane / Multi-pass membrane protein
PMIDs: 9023187
Pfam: PF02722, PF02707

1.B.38.1.2  Treponema repeat protein K (TprK), an outer membrane surface exposed variable antigen which plays a role in immune evasion and persistence (Giacani et al. 2012; Reid et al. 2014).
Example: TprK of Treponema pallidum [Spirochaetes]
Substrates: ion
Protein: Q84AM6 - Putative outer membrane protein TprK - Treponema pallidum subsp. pallidum (syphilis treponeme) - 1 TMS

1.B.38.1.3  Repeat protein, TprEb
Example: Repeat protein, TprEb [Spirochaetes]
Substrates: molecule
Protein: A8QVU5 - Truncated TprEb - Treponema paraluiscuniculi - 1 TMS

1.B.38.1.4  Major outer membrane sheath protein, Msp or MOSP, of 543 aas. Msp has a bipartide structure and exists as periplasmic and outer membrane-integrated trimeric conformers (Anand et al. 2013). The N-terminal domain (residues 77 - 286) does not insert into the membrane, but the C-terminal domain (residues 332 - 543) does to form pores (Anand et al. 2013). It resembles the surface exposed variable antigen, TprK (Giacani et al. 2012) which plays roles in immune evasion and persistence. MOSP is one of its principal cell surface virulence determinants. Bioinformatics predicts that MOSP consists of N- and C-terminal domains, MOSPN and MOSPC. Biophysical analysis of constructs refolded in vitro demonstrated that MOSPC, which has porin activity, forms amphiphilic trimers, while MOSPN forms an extended hydrophilic monomer (Puthenveetil et al. 2017). It is also a constituent of the outer membrane lipoprotein-protease complex of the Dentilisin Family (see TC# 9.B.355.1.1). Msp has been characterized by deletion analysis and advanced molecular modeling (Goetting-Minesky et al. 2022). It is a large-diameter, trimeric outer membrane porin-like protein.
Example: Major outer sheath protein, Msp, of Treponema denticola [Spirochaeta]
Substrates: molecule
Protein: msp (F7IWF6) - Major outer sheath protein - Treponema denticola (strain ATCC 35405 / CIP 103919 / DSM 14222) - 1 TMS

1.B.38.1.5  Outer membrane bipartite trimeric porin of 598 aas with an N-terminal MOSPN domain (in the periplasm), and a C-terminal MOSPC domain (cell surface localized), TprC/TprD. The MOSPN domain confers envelope integrity by anchoring the C-terminal porin domain to periplasmic structural constituents (Anand et al. 2015). Selection pressures exerted within human populations drive T. pallidum subsp. pallidum TrpC diversity by mutation of loop regions and by recombination(Kumar et al. 2018).
Example: TprC of Treponema pallidum [Spirochaetes]
Substrates: molecule
Protein: TPANIC_RS00665 (O88138) - Tpr protein C - Treponema pallidum (strain Nichols) - 1 TMS

1.B.38.1.6  Outer membrane trimeric porin, TprI of 598 aas with a structure similar to that of TprC (TC# 1.B.38.1.5) (Anand et al. 2015).
Example: TprI of Treponema pallidum [Spirochaetes]
Substrates: molecule
Protein: B2S3L0 - Protein TprI - Treponema pallidum subsp. pallidum (strain SS14) - 1 TMS

1.B.38.1.7  SusD of 502 aas and 1 N-terminal TMS.
Example: SusD of Bacteroides fragilis
Protein: Q5LHN1 - Putative membrane protein - Bacteroides fragilis (strain ATCC 25285 / DSM 2151 / JCM 11019 / NCTC 9343) - 1 TMS
Structures: 3L22

1.B.38.1.8  Uncharacterized major outer membrane protein of 511 aas and 1 N-terminal TMS.
Example: UP of Treponema vincentii
Protein: ALR88526.1 - major surface protein - Treponema vincentii - 1 TMS

1.B.38.1.9  Outer membrane pore-forming TprA protein of 607 aas. This protein is 91% identical to the TprA protein of T. pallidum.
Example: TprA of Treponema paraluiscuniculi
Protein: AAT98595.1 - TprA - Treponema paraluiscuniculi

1.B.38.1.10  SusD protein of 570 aas and 1 N-terminal TMS (Joglekar et al. 2018).
Example: SusD of Bacteroides thetaiotaomicron
Protein: susD(lev) (Q8A6W4) - Levan-binding protein SusD(lev) - Bacteroides thetaiotaomicron (strain ATCC 29148 / DSM 2079 / JCM 5827 / CCUG 10774 / NCTC 10582 / VPI-5482 / E50)
Structures: 5LX8, 5T3R, 5T4Y

1.B.38.2.1  Putative outer membrane protein of 460 aas. Shows some sequence similarity to autotransporters (1.B.40)
Example: OMP of Spirochaeta thermophila [Spirochaetes]
Substrates: molecule
Protein: G0GEN5 - Putative uncharacterized protein - Spirochaeta thermophila (strain ATCC 700085 / DSM 6578 / Z-1203) - 3 TMS

1.B.38.2.2  Putative outer membrane protein of 446 aas. Shows some sequence similiarity to autotransporters (1.B.40)
Example: OMP of Spirochaeta thermophila [Spirochaetes]
Substrates: molecule
Protein: G0GCN2 - Putative uncharacterized protein - Spirochaeta thermophila (strain ATCC 700085 / DSM 6578 / Z-1203) - 1 TMS

1.B.38.2.3  Uncharacterized porin of 389 aas and 1 N-terminal TMS.
Example: UP of Spirochaetae bacterium
Protein: PKL13750.1 - hypothetical protein CVV52_04695 - Spirochaetae bacterium HGW-Spirochaetae-8 - 1 TMS

1.B.38.2.4  Uncharacterized protein of 469 aas.
Example: UP of Spirochaeta perfilievii
Protein: WP_149568676.1 - hypothetical protein - Spirochaeta perfilievii - 1 TMS

1.B.38.3.1  Putative sheath protein of 520 aas with 14 putative β-TMSs at the N-terminus and a fairly long C-terminal extension.
Example: Putative sheath protein of Treponema brennaborense [Spirochaetes]
Substrates: molecule
Protein: F4LK31 - Putative uncharacterized protein - Treponema brennaborense (strain DSM 12168 / CIP 105900 / DD5/3) - 1 TMS

1.B.38.3.2  Putative outer membrane protein of 575 aas and 24 putative β-TMSs, MspA
Example: MspA of Treponema maltophilum [Spirochaetes]
Substrates: ion
Protein: Q7AYJ3 - MspA protein - Treponema maltophilum - 1 TMS

1.B.38.3.3  Putative outer membrane protein of 590 aas and 22 putative β-TMSs.
Example: OMP of Treponema lecithinolyticum [Spirochaetes]
Substrates: molecule
Protein: mspTL (Q8RMC0) - Major surface protein MspTL - Treponema lecithinolyticum - 1 TMS - Cell outer membrane / Peripheral membrane protein

1.B.38.4.1  Outer membrane maltooligosaccharide uptake protein, SusE, of 387 aas and 1 N-terminal TMS. It forms a complex with the SusC porin (TC# 1.B.14.6.1), the SusD porin (TC# 1.B.38.1.10), the SusF porin (TC# 1.B.38.4.2) and SusG (α-amylase; TC# 8.A.9.1.3) in the outer membrane (Foley et al. 2018). The complex binds starch and maltooligosaccharides (Cho and Salyers 2001).
Example: OMP of Bacteroides thetaiotaomicron
Substrates: maltooligosaccharide
Protein: susE (G8JZT0) - Outer membrane protein SusE - Bacteroides thetaiotaomicron (strain ATCC 29148 / DSM 2079 / JCM 5827 / CCUG 10774 / NCTC 10582 / VPI-5482 / E50) - Cell outer membrane / Lipid-anchor
Structures: 4FCH, 4FEM

1.B.38.4.2  Outer membrane protein, SusF, of 485 aas and 1 N-terminal TMS. The protein has an N-terminal DUF5115 domain followed by two C-terminal CBM-SusEF-like domains. SusF mediates starch-binding (or maltooligosaccharde-binding) before transport into the periplasm for further degradation. SusE and SusF do not constitute the major starch-binding proteins in the starch degradative pathway. SusF has lower affinity for starch compared to SusE (Shipman et al. 2000). The 3-d structure of the complex has been determined (Cameron et al. 2012). The SusCDEFG complex in the outer membrane is described in more detail in TC# 1.B.38.4.1 (Foley et al. 2018).
Example: OMP, SusF, of Bacteroides thetaiotaomicron
Substrates: maltooligosaccharide
Protein: susF (G8JZS6) - Outer membrane protein SusF - Bacteroides thetaiotaomicron (strain ATCC 29148 / DSM 2079 / JCM 5827 / CCUG 10774 / NCTC 10582 / VPI-5482 / E50) - Cell outer membrane / Lipid-anchor
Structures: 4FE9

1.B.38.4.3  SusE/F homologue of 347 aas and 1 N-terminal TMS.
Example: AusE of Pontibacter lucknowensis
Protein: WP_076422674.1 - SusF/SusE family outer membrane protein - Pontibacter lucknowensis

1.B.38.4.4  Uncharacterized DUF5115 domain-containing protein of 477 aas and 1 N-terminal TMS.
Example: UP of Chryseobacterium chaponense
Protein: WP_076386951.1 - DUF5115 domain-containing protein - Chryseobacterium chaponense

1.B.38.4.5  Uncharacterized SusD homologue of 531 aas and 1 N-terminal TMS.
Example: SusD homologue of Phaeodactylibacter xiamenensis
Protein: WP_052516241.1 - hypothetical protein - Phaeodactylibacter xiamenensis - 1 TMS